# ArgR regulon

Organism: Lactobacillus casei ATCC 334
Source: RegPrecise 3
Regulator type: Transcription factor
Regulation mode: repressor, activator
Size: 5 genes in 2 operons
Method: comparative genomics reconstruction; positions are relative to the first gene's start codon

Regulated operons:
Operon artP2-argG-argH
  Site: AATGAGTATATATTCAAT at -46 (score 4.4)
  artP2 (LSEI_2810): Arginine ABC transporter, substrate-binding and permease protein
  argG (LSEI_2811): Argininosuccinate synthase (EC 6.3.4.5)
  argH (LSEI_2812): Argininosuccinate lyase (EC 4.3.2.1)
Operon artPQ-artM
  Site: ATTGCATAAAAATCAATT at -56 (score 4.2)
  artPQ (LSEI_1344): Arginine ABC transporter, substrate-binding and permease protein
  artM (LSEI_1345): Arginine ABC transporter, ATP-binding protein

Biological process: Arginine degradation; Arginine biosynthesis
Effector: Arginine
Regulator family: ArgR
Regulator locus tag: LSEI_1727, LSEI_1634
Regulog: ArgR - Lactobacillaceae
